Certolizumab pegol (USAN/INN)
KEGG drug D03441
Also called: Certolizumab pegol (genetical recombination) (JAN); Cimzia (TN)

Properties:
Formula: C2115H3252N556O673S16
Exact mass: 47719.2868
Mol weight: 47748.84
Type: Monoclonal antibody

Efficacy:
Anti-inflammatory, Antirheumatic, Anti-TNF-alpha antibody

Diseases:
Crohn's disease
Rheumatoid arthritis
Psoriatic arthritis
Ankylosing spondylitis

Targets:
TNF (TNFA, TNFSF2)

Pathways of the targets:
MAPK signaling pathway (hsa04010)
Cytokine-cytokine receptor interaction (hsa04060)
Apoptosis (hsa04210)
TGF-beta signaling pathway (hsa04350)
Osteoclast differentiation (hsa04380)
Antigen processing and presentation (hsa04612)
Toll-like receptor signaling pathway (hsa04620)
Natural killer cell mediated cytotoxicity (hsa04650)
Adipocytokine signaling pathway (hsa04920)
Rheumatoid arthritis (hsa05323)

Class:
Anti-inflammatory
DG01985  Disease modifying anti-rheumatic drug (DMARD)
DG01936  TNF inhibitor

Classification:
Anatomical Therapeutic Chemical (ATC) classification > L ANTINEOPLASTIC AND IMMUNOMODULATING AGENTS > L04 IMMUNOSUPPRESSANTS > L04A IMMUNOSUPPRESSANTS > L04AB Tumor necrosis factor alpha (TNF-alpha) inhibitors > L04AB05 Certolizumab pegol
USP drug classification > Immunological Agents > Immunosuppressants > Tumor Necrosis Factor (TNF) Blockers > Certolizumab Pegol
Therapeutic category of drugs in Japan > 3  Agents affecting metabolism > 39  Other agents affecting metabolism > 399  Miscellaneous > 3999  Others
Drug groups > Anti-inflammatory > DG01985  Disease modifying anti-rheumatic drug (DMARD) > DG01936  TNF inhibitor
Drug classes > Immunological agent > DG01936  TNF inhibitor
Drug classes > Antirheumatic agent > DG01985  Disease modifying anti-rheumatic drug (DMARD)
Target-based classification of drugs > Signaling molecules and receptors > Cytokines > Tumor necrosis factors > TNF (TNFA, TNFSF2)
New drug approvals in the USA [br08319.html] > New molecular entities and new therapeutic biological products
New drug approvals in Europe [br08329.html] > European public assessment reports (EPAR) authorised medicine
New drug approvals in Japan [br08318.html] > Drugs with new active ingredients
New drug approvals in the USA, Europe and Japan [br08328.html] > Approval dates by FDA, EMA and PMDA

Comment:
Therapeutic category: 3999
ATC code: L04AB05
Product: D03441<JP/US>

Cross-references:
CAS: 428863-50-7
PubChem: 17397581
